Organism: Homo sapiens
Source: miRTarBase
Content: experimentally tested microRNA to target interactions; genes are those of the organism named

Weak evidence from HITS-CLIP, PMID 19536157 (19):
SREBF1 RBM41 RPTN SRCIN1 ANKRD18A GPAT4 STK4 CLIC5 TEAD1 KLF2 POLL CAMK2G MAPK1 CAMK4 DPYSL5 NEBL GARIN1A QSOX1 SVOP

Weak evidence from HITS-CLIP, PMID 21572407 (1):
PPP1R3D

Weak evidence from HITS-CLIP, PMID 23313552 (3):
- PTPN12 (protein tyrosine phosphatase non-receptor type 12)
- THOC2 (THO complex subunit 2)
- BACH1 (BTB domain and CNC homolog 1)

Weak evidence from HITS-CLIP, PMID 23824327 (25):
- CNNM2 (cyclin and CBS domain divalent metal cation transport mediator 2)
- ETV3 (ETS variant transcription factor 3)
- ALDH1A2 (aldehyde dehydrogenase 1 family member A2)
- NFYA (nuclear transcription factor Y subunit alpha)
- DNPEP (aspartyl aminopeptidase)
- PTAFR (platelet activating factor receptor)
- CYLD (CYLD lysine 63 deubiquitinase)
- PURA (purine rich element binding protein A)
- SH3TC2 (SH3 domain and tetratricopeptide repeats 2)
- ELOF1 (elongation factor 1)
- FGFR1OP2 (FGFR1 oncogene partner 2)
- CALHM5 (calcium homeostasis modulator family member 5)
- TRAPPC3L (trafficking protein particle complex subunit 3L)
- PAFAH1B1 (platelet activating factor acetylhydrolase 1b regulatory subunit 1)
- KANSL3 (KAT8 regulatory NSL complex subunit 3)
- KLF7 (KLF transcription factor 7)
- ZC2HC1C (zinc finger C2HC-type containing 1C)
- CELSR3 (cadherin EGF LAG seven-pass G-type receptor 3)
- IKZF2 (IKAROS family zinc finger 2)
- LMAN1 (lectin, mannose binding 1)
- TIMM8A (translocase of inner mitochondrial membrane 8A)
- POP4 (POP4 ribonuclease P/MRP subunit)
- GAN (gigaxonin)
- SPIN3 (spindlin family member 3)
- CMKLR1 (chemerin chemokine-like receptor 1)

Weak evidence from PAR-CLIP, PMID 20371350 (6):
CPSF6 IL36R KLHL15 SIX1 SLC31A1 YRDC

Weak evidence from PAR-CLIP, PMID 21572407 (3):
ARHGEF26, OSBPL1A, PPIC

Weak evidence from PAR-CLIP, PMID 22012620 (15):
BRD7 C2orf15 GPRIN2 HLA-DOB HTR7 IPO9 LDLR LINC02875 MECP2 MRPL30 MRTFB PHF12 RPS27 TMEM119 WT1

Weak evidence from PAR-CLIP, PMID 22100165 (1):
- PEX3 (peroxisomal biogenesis factor 3)

Weak evidence from PAR-CLIP, PMID 22291592 (4):
- TBX15 (T-box transcription factor 15)
- TUBAL3 (tubulin alpha like 3)
- ARL6IP6 (ARF like GTPase 6 interacting protein 6)
- RMND5A (required for meiotic nuclear division 5 homolog A)

Weak evidence from PAR-CLIP, PMID 23446348 (3):
MFN2, SEMA4D, RABGAP1

Weak evidence from PAR-CLIP, PMID 23592263 (3):
ZNF354B, NUFIP2, ATP5MC3

Weak evidence from PAR-CLIP, PMID 26701625 (2):
- LIF (LIF interleukin 6 family cytokine)
- LMNB2 (lamin B2)

Weak evidence from PAR-CLIP, PMID 27292025 (1):
- MIEF2 (mitochondrial elongation factor 2)

microRNA: hsa-miR-4301
